Organism: Streptomyces hygroscopicus subsp. jinggangensis (strain 5008)

Member: 2-epi-5-epi-valiolone synthase, gene valA (SHJG_0276), UniProt H2K887, EC 4.2.3.152
  D-sedoheptulose 7-phosphate = 2-epi-5-epi-valiolone + phosphate [RHEA:44184] PMID:16151088
  Cofactors: NAD(+), Zn(2+)
  Evidence for the pathway: experimental (PMID:16151088)

Pathway: Antibiotic biosynthesis in Streptomyces hygroscopicus subsp. jinggangensis (strain 5008).
